Organism: Homo sapiens

Complexes listed under this subunit:
- [this subunit] x2 [PDB; PDB:2gd7, PDB:3s9g]
- HT_DM_Cluster384: [this subunit], LARP7, HEXIM2 [Compleat; PMID 22036573]

Subunit: HEXIM1